Broiler thymus predicted to have less cell migration in response to the Thermoneutral + LPS treatment compared to Fayoumi
Genetic lines respond uniquely within the chicken thymic transcriptome to acute heat stress and low dose lipopolysaccharide. Melissa S. Monson, et al. Sci Rep. 2019;9:13649. PMC6754502, F5

Broiler thymus predicted to have less cell migration in response to the Thermoneutral + LPS treatment compared to Fayoumi. IPA (QIAGEN, Inc., https://www.qiagenbioinformatics.com/products/ingenuity-pathway-analysis) identified a subset of genes (red = increased, green = decreased) regulated by TNF and predicted to inhibit (z-score ≤ −2.0) cell migration functions. Predicted relationships include inhibition (blue dashed line), not conclusive (grey dashed line) and inconsistent (yellow dashed line). Ingenuity Pathway Analysis (IPA), lipopolysaccharide (LPS), tumour necrosis factor (TNF).

Candidate Homo sapiens genes, from OCR of the figure and alias matching: TIMP2, S1PR3, RHOB, CSF1, ENG, APOA1, DMBT1
Candidate Mus musculus genes, from OCR of the figure and alias matching: Timp2, S1pr3, Rhob, Csf1, Eng, Apoa1, Dmbt1
